AT4G39110
Organism: Arabidopsis thaliana

Ligands in cell-cell communication lists:
ANX1 (Receptor-like protein kinase ANXUR1): listed by PlantPhoneDB; from orthologs
ANX2 (Receptor-like protein kinase ANXUR2): listed by PlantPhoneDB; from orthologs
AT1G23410: listed by PlantPhoneDB; from orthologs
AT1G24140: listed by PlantPhoneDB; from orthologs
AT1G59970: listed by PlantPhoneDB; from orthologs
AT2G21480: listed by PlantPhoneDB; from orthologs
AT2G23200: listed by PlantPhoneDB; from orthologs
AT2G36170: listed by PlantPhoneDB; from orthologs
AT2G39360: listed by PlantPhoneDB; from orthologs
AT5G24010: listed by PlantPhoneDB; from orthologs
AT5G38990: listed by PlantPhoneDB; from orthologs
AT5G39000: listed by PlantPhoneDB; from orthologs
AT5G39020: listed by PlantPhoneDB; from orthologs
AT5G39030: listed by PlantPhoneDB; from orthologs
AT5G61350: listed by PlantPhoneDB; from orthologs
ATMPK13: listed by PlantPhoneDB; from orthologs
FER (Receptor-like protein kinase FERONIA): listed by PlantPhoneDB; from orthologs
HERK1 (Receptor-like protein kinase HERK 1): listed by PlantPhoneDB; from orthologs
HERK2: listed by PlantPhoneDB; from orthologs
HSP81-2: listed by PlantPhoneDB; from orthologs
HSP81-3: listed by PlantPhoneDB; from orthologs
HSP90.1: listed by PlantPhoneDB; from orthologs
Hsp81.4: listed by PlantPhoneDB; from orthologs
MMP: listed by PlantPhoneDB; from orthologs
MPK1 (Mitogen-activated protein kinase 1): listed by PlantPhoneDB; from orthologs
MPK10 (Mitogen-activated protein kinase 10): listed by PlantPhoneDB; from orthologs
MPK11 (Mitogen-activated protein kinase 11): listed by PlantPhoneDB; from orthologs
MPK12 (Mitogen-activated protein kinase 12): listed by PlantPhoneDB; from orthologs
MPK14 (Mitogen-activated protein kinase 14): listed by PlantPhoneDB; from orthologs
MPK2 (Mitogen-activated protein kinase 2): listed by PlantPhoneDB; from orthologs
MPK3 (Mitogen-activated protein kinase 3): listed by PlantPhoneDB; from orthologs
MPK4 (Mitogen-activated protein kinase 4): listed by PlantPhoneDB; from orthologs
MPK5 (Mitogen-activated protein kinase 5): listed by PlantPhoneDB; from orthologs
MPK6 (Mitogen-activated protein kinase 6): listed by PlantPhoneDB; from orthologs
MPK7 (Mitogen-activated protein kinase 7): listed by PlantPhoneDB; from orthologs
RALFL19 (Protein RALF-like 19): listed by PlantPhoneDB; from literature
RALFL34 (Protein RALF-like 34): listed by PlantPhoneDB; from literature
RALFL4 (Protein RALF-like 4): listed by PlantPhoneDB; from literature
THE1 (Receptor-like protein kinase THESEUS 1): listed by PlantPhoneDB; from orthologs
UBQ1: listed by PlantPhoneDB; from orthologs
UBQ10 (Polyubiquitin 10): listed by PlantPhoneDB; from orthologs
UBQ11 (Polyubiquitin 11): listed by PlantPhoneDB; from orthologs
UBQ14 (Polyubiquitin 14): listed by PlantPhoneDB; from orthologs
UBQ3 (Polyubiquitin 3): listed by PlantPhoneDB; from orthologs
UBQ5: listed by PlantPhoneDB; from orthologs
UBQ6: listed by PlantPhoneDB; from orthologs
UBQ9 (Polyubiquitin 9): listed by PlantPhoneDB; from orthologs